staphylococcal delta toxin
Homo sapiens, Comparative Toxicogenomics Database, MeSH C025971

Interactions in context:
- staphylococcal delta toxin binds to and results in increased activity of TLR2 protein (PMID 15388451)
